Data on one enzyme class from the literature (BRENDA)
Reaction: acetyl-CoA + an N-terminal L-alanyl-[S5 protein of 30S ribosome] = CoA + an N-terminal N-acetyl-L-alanyl-[S5 protein of 30S ribosome]

Natural substrates and products:
- acetyl-CoA + an N-terminal L-alanyl-[S5 protein of 30S ribosome] -> CoA + an N-terminal N-acetyl-L-alanyl-[S5 protein of 30S ribosome]; Escherichia coli [White-Ziegler 1992, White-Ziegler 2002, Kazakov 2014, Janda 1985, Yoshikawa 1987, Roy-Chaudhuri 2010]
- acetyl-CoA + an N-terminal L-alanyl-[S5 protein of 30S ribosome] -> CoA + an N-terminal N-acetyl-L-alanyl-[S5 protein of 30S ribosome] (the enzyme associates with assembling 30S subunits); Escherichia coli [Roy-Chaudhuri 2008]

Substrates and products:
- acetyl-CoA + an N-terminal L-alanyl-[S5 protein of 30S ribosome] -> CoA + an N-terminal N-acetyl-L-alanyl-[S5 protein of 30S ribosome]; Escherichia coli [Janda 1985]

Function:
- physiological function (the enzyme does not recognize processed microcin C or its analogs and plays no role in microcin C resistance); Escherichia coli [Kazakov 2014]
- physiological function (the enzyme functions in r-protein acetylation and as a ribosome assembly factor); Escherichia coli [Roy-Chaudhuri 2008]
- physiological function (the enzyme is a P pili (pap)-specific regulator which controls papBA and papI transcription in response to multiple environmental cues and inhibits the phase OFF3 ON transition); Escherichia coli [White-Ziegler 2002]
- physiological function (the enzyme plays an important role in the temperature regulation of pap pilin gene transcription); Escherichia coli [White-Ziegler 1992]

Subunits:
- x * 21000, SDS-PAGE; Escherichia coli [Yoshikawa 1987]
- x * 22000, SDS-PAGE; Escherichia coli [White-Ziegler 1992]
- x * 22687, calculated from amino acid sequence; Escherichia coli [Yoshikawa 1987]
- x * 22700, calculated from amino acid sequence; Escherichia coli [White-Ziegler 1992]

Cloning:
- expressed in Escherichia coli BL21(DE3) cells; Escherichia coli [Kazakov 2014]
- expressed in Escherichia coli JM109 cells; Escherichia coli [Yoshikawa 1987]

Purification:
- Ni HiTrap column chromatography; Escherichia coli [Kazakov 2014]

Enzyme: EC 2.3.1.267: [ribosomal protein S5]-alanine N-acetyltransferase.
Class: Transferases > Acyltransferases > Transferring groups other than aminoacyl groups
Synonyms: EC 2.3.1.128, rimJ
Protein:
- Escherichia coli [White-Ziegler 2002, Kazakov 2014, Janda 1985, Yoshikawa 1987, Roy-Chaudhuri 2008, Roy-Chaudhuri 2010]
- rimJ (P0A948); Escherichia coli [White-Ziegler 1992]
Names used:
- rimJ; Escherichia coli [White-Ziegler 1992, White-Ziegler 2002, Kazakov 2014, Janda 1985, Yoshikawa 1987, Roy-Chaudhuri 2008, Roy-Chaudhuri 2010]

References:
[White-Ziegler 1992] White-Ziegler, C.; Low, D. Thermoregulation of the pap operon Evidence for the involvement of RimJ, the N-terminal acetylase of ribosomal protein S5 (1992), J. Bacteriol., 174, 7003-7012 .
[White-Ziegler 2002] White-Ziegler, C.; Black, A.; Eliades, S.; Young, S.; Porter, K. The N-acetyltransferase RimJ responds to environmental stimuli to repress pap fimbrial transcription in Escherichia coli (2002), J. Bacteriol., 184, 4334-4342 .
[Kazakov 2014] Kazakov, T.; Kuznedelov, K.; Semenova, E.; Mukhamedyarov, D.; Datsenko, K.; Metlitskaya, A.; Vondenhoff, G.; Tikhonov, A.; Agarwal, V.; Nair, S.; Van Aerschot, A.; Severinov, K. The RimL transacetylase provides resistance to translation inhibitor microcin C (2014), J. Bacteriol., 196, 3377-3385 .
[Janda 1985] Janda, I.; Kitakawa, M.; Isono, K. Gene rpmF for ribosomal protein L32 and gene rimJ for a ribosomal protein acetylating enzyme are located near pyrC (23.4 min) in Escherichia coli (1985), Mol. Gen. Genet., 201, 433-436 .
[Yoshikawa 1987] Yoshikawa, A.; Isono, S.; Sheback, A.; Isono, K. Cloning and nucleotide sequencing of the genes rimI and rimJ which encode enzymes acetylating ribosomal proteins S18 and S5 of Escherichia coli K12 (1987), Mol. Gen. Genet., 209, 481-488 .
[Roy-Chaudhuri 2008] Roy-Chaudhuri, B.; Kirthi, N.; Kelley, T.; Culver, G. Suppression of a cold-sensitive mutation in ribosomal protein S5 reveals a role for RimJ in ribosome biogenesis (2008), Mol. Microbiol., 68, 1547-1559 .
[Roy-Chaudhuri 2010] Roy-Chaudhuri, B.; Kirthi, N.; Culver, G. Appropriate maturation and folding of 16S rRNA during 30S subunit biogenesis are critical for translational fidelity (2010), Proc. Natl. Acad. Sci. USA, 107, 4567-4572 .